Caption: Some of the major bioenergetic pathways. Glycolysis, the pentose phosphate shunt, the Krebs cycle and gluconeogenesis are illustrated. The large blue box indicates the mitochondrial compartment; the cytosol is the area outside of this blue box. Redox (green text boxes) and energy storage (red text boxes) intermediates are indicated. Relationships between these pathways and some amino acids (yellow text boxes, with standard abbreviations used) are shown. To give a better overall feel for the connectivity between these pathways, some critical shuttles such as the malate-aspartate shuttle and citrate-malate shuttle are superficially (but incompletely) indicated. High-energy electrons from NADH and FADH2 feed into the respiratory pathway, and combine with O2 to form H2O (not shown). Fatty acid β-oxidation, which produces large amounts of NADH and acetyl CoA is not shown, although entry of d-β-hydroxybutyrate (a ketone body) carbon into the Krebs cycle is incompletely summarized in order to show its associated contribution to the mitochondrial redox balance.
Paper: Bioenergetic medicine. Russell H Swerdlow. Br J Pharmacol. 2014 Apr;171(8):1854-1869. PMC3976609, Figure 1
Pathway figure: Some of the major bioenergetic pathways
